Nicotinic Acids
Mus musculus, Comparative Toxicogenomics Database, MeSH D009539

Nicotinic Acids results in increased activity of protein:
- Hcar2 (PMID 17008386)

Interactions in context:
- [Nicotinic Acids results in increased activity of HCAR2 protein] which results in increased abundance of Calcium (PMID 17008386)
